ATP synthase subunit beta, mitochondrial (gene ATP5B, UniProt P06576, HMDBP01465, locus 12q13.13)

Organism: Homo sapiens
Type: enzyme
EC: 7.1.2.2
Location: Mitochondrion; Mitochondrion inner membrane
General function: Involved in ATP binding
Specific function: Mitochondrial membrane ATP synthase (F(1)F(0) ATP synthase or Complex V) produces ATP from ADP in the presence of a proton gradient across the membrane which is generated by electron transport complexes of the respiratory chain. F-type ATPases consist of two structural domains, F(1) - containing the extramembraneous catalytic core, and F(0) - containing the membrane proton channel, linked together by a central stalk and a peripheral stalk. During catalysis, ATP synthesis in the catalytic domain of F(1) is coupled via a rotary mechanism of the central stalk subunits to proton translocation. Subunits alpha and beta form the catalytic core in F(1). Rotation of the central stalk against the surrounding alpha(3)beta(3) subunits leads to hydrolysis of ATP in three separate catalytic sites on the beta subunits.
Domains: ATP-synt_ab (PF00006), ATP-synt_ab_C (PF00306), ATP-synt_ab_N (PF02874)

Pathways
Alzheimer disease (map05010); Huntington disease (map05016); Oxidative phosphorylation (map00190); Oxidative phosphorylation (map00190); Parkinson disease (map05012)

Associated metabolites
Adenosine triphosphate

Gene Ontology
Biological process: lipid metabolic process; angiogenesis; ATP hydrolysis coupled proton transport; ADP biosynthetic process; mitochondrial ATP synthesis coupled proton transport; negative regulation of cell adhesion involved in substrate-bound cell migration; regulation of intracellular pH; respiratory electron transport chain
Cellular component: plasma membrane; mitochondrial nucleoid; cell surface; mitochondrial proton-transporting ATP synthase, catalytic core
Component: macromolecular complex; protein complex; proton-transporting two-sector atpase complex; proton-transporting atp synthase complex, catalytic core f(1); proton-transporting two-sector atpase complex, catalytic domain
Function: binding; nucleotide binding; catalytic activity; hydrolase activity; nucleoside binding; purine nucleoside binding; adenyl nucleotide binding; adenyl ribonucleotide binding; atp binding; transporter activity; hydrolase activity, acting on acid anhydrides; hydrolase activity, acting on acid anhydrides, in phosphorus-containing anhydrides; pyrophosphatase activity; nucleoside-triphosphatase activity; transmembrane transporter activity; substrate-specific transmembrane transporter activity; ion transmembrane transporter activity; cation transmembrane transporter activity; inorganic cation transmembrane transporter activity; monovalent inorganic cation transmembrane transporter activity; hydrogen ion transmembrane transporter activity; hydrolase activity, acting on acid anhydrides, catalyzing transmembrane movement of substances; proton-transporting atpase activity, rotational mechanism; hydrogen ion transporting atp synthase activity, rotational mechanism; hydrogen-exporting atpase activity, phosphorylative mechanism
Molecular function: ATP binding; calcium ion binding; eukaryotic cell surface binding; hydrogen ion transporting ATP synthase activity, rotational mechanism; hydrogen-exporting ATPase activity, phosphorylative mechanism; lipoprotein particle receptor activity; MHC class I protein binding; proton-transporting ATPase activity, rotational mechanism
Process: metabolic process; nitrogen compound metabolic process; cellular nitrogen compound metabolic process; nucleobase, nucleoside, nucleotide and nucleic acid metabolic process; nucleobase, nucleoside and nucleotide metabolic process; nucleoside phosphate metabolic process; nucleotide metabolic process; purine nucleotide metabolic process; purine nucleotide biosynthetic process; purine nucleoside triphosphate biosynthetic process; purine ribonucleoside triphosphate biosynthetic process; establishment of localization; transport; purine nucleoside triphosphate metabolic process; purine ribonucleoside triphosphate metabolic process; atp metabolic process; hydrogen transport; proton transport; atp biosynthetic process; atp synthesis coupled proton transport

References
PMID 14702039, PMID 15489334, PMID 19608861, PMID 15242332, PMID 19892738, PMID 2687158, PMID 2900241, PMID 2870059, PMID 2896550